NSC 74859
organism not stated, Comparative Toxicogenomics Database, MeSH C520337

NSC 74859 results in decreased activity of protein:
- STAT3 (PMID 24090995)
